Ortholog: alpha-D-ribose 1-methylphosphonate 5-triphosphate diphosphatase
KEGG ortholog K06162
Symbol: phnM
EC: 3.6.1.63

Reactions catalysed
alpha-D-Ribose 1-methylphosphonate 5-triphosphate + H2O <=> alpha-D-Ribose 1-methylphosphonate 5-phosphate + Diphosphate (R10186)

Pathways
Phosphonate and phosphinate metabolism (map00440)
Metabolic pathways (map01100)

Functional classification
Enzymes > 3. Hydrolases > 3.6  Acting on acid anhydrides > 3.6.1  In phosphorus-containing anhydrides > 3.6.1.63  alpha-D-ribose 1-methylphosphonate 5-triphosphate diphosphatase

Genes in model organisms
Escherichia coli K-12 MG1655: phnM
Pseudomonas aeruginosa PAO1: PA3374

Cross-references
COG: COG3454

References
Kamat SS et al. Intermediates in the transformation of phosphonates to phosphate by bacteria. Nature 480:570-3 (2011) doi:10.1038/nature10622
